Network: HSV US11 to RIG-I-like receptor signaling pathway
KEGG network element N00565, Homo sapiens
Type: Pathogen

Definition:
US11 -| (RIGI,MDA5)

Steps:
(1) US11 inhibits (RIGI,MDA5) (RIGI, IFIH1).

Perturbants:
* K19438 (US11)  US11; HSV1 RNA-binding protein

Genes:
* RIGI; RNA sensor RIG-I (GeneID 23586)
* IFIH1; interferon induced with helicase C domain 1 (GeneID 64135)

Network maps:
* RLR signaling (nt06519)
* Herpes simplex virus 1 (HSV-1) (nt06168)

Pathways:
* Herpes simplex virus 1 infection (hsa05168)

Diseases:
* Herpes simplex virus infection (H00365)

References:
* Su C et al. Evasion of host antiviral innate immunity by HSV-1, an update. Virol J 13:38 (2016) doi:10.1186/s12985-016-0495-5
* Xing J et al. Herpes simplex virus 1 tegument protein US11 downmodulates the RLR signaling pathway via direct interaction with RIG-I and MDA-5. J Virol 86:3528-40 (2012) doi:10.1128/JVI.06713-11
